Pathway: 1,6-anhydro-N-acetylmuramate degradation
Organism: Shewanella baltica (strain OS195)

Class: Amino-sugar metabolism

Member: Anhydro-N-acetylmuramic acid kinase, gene anmK (Sbal195_1245), UniProt A9L5K3, EC 2.7.1.170
  1,6-anhydro-N-acetyl-beta-muramate + ATP + H2O = N-acetyl-D-muramate 6-phosphate + ADP + H(+) [RHEA:24952]
  Function: Catalyzes the specific phosphorylation of 1,6-anhydro-N-acetylmuramic acid (anhMurNAc) with the simultaneous cleavage of the 1,6-anhydro ring, generating MurNAc-6-P. Is required for the utilization of anhMurNAc either imported from the medium or derived from its own cell wall murein, and thus plays a role in cell wall recycling.
  Evidence for the pathway: by sequence model
